Reaction: 8 tetradecanoyl-CoA (MNXM1104283) [side 1] = 7 R group 1 Coenzyme A (MNXM162774) [side 1] + CoA (MNXM727276) [side 2]
Not balanced or not checked. Transport between compartments.
Compounds:
- tetradecanoyl-CoA (MNXM1104283; chebi:57385), C35H58N7O17P3S, charge -4, SMILES CCCCCCCCCCCCCC(=O)SCCNC(=O)CCNC(=O)[C@H](O)C(C)(C)COP(=O)([O-])OP(=O)([O-])OC[C@H]1O[C@@H](N2C=NC3=C2N=CN=C3N)[C@H](O)[C@@H]1OP(=O)([O-])[O-]
- R group 1 Coenzyme A (MNXM162774; biggM:R1coa_cho)
- CoA (MNXM727276; chebi:57287), C21H32N7O16P3S, charge -4, SMILES CC(C)(COP(=O)([O-])OP(=O)([O-])OC[C@H]1O[C@@H](N2C=NC3=C2N=CN=C3N)[C@H](O)[C@@H]1OP(=O)([O-])[O-])[C@@H](O)C(=O)NCCC(=O)NCCS

The same reaction in each source database:
- BiGG: 0.125 Coenzyme A [mitochondrion] + 0.875 R group 1 Coenzyme A [cytosol] = Tetradecanoyl-CoA (n-C14:0CoA) [cytosol]

Names: R group artificial flux

Source identifiers: BiGG ARTFR13_cho
MetaNetX MNXR142628
